Reaction: a cis,cis-delta7,25-3-hydroxyC44:2-[acp] (MNXM11055) = a trans-delta2-cis,cis-delta7,25-C44:3-[acp] (MNXM13119) + H2O (WATER)
Mass and charge balanced.

The same reaction in each source database:
- MetaCyc: a cis,cis-delta7,25-3-hydroxyC44:2-[acp] => a trans-delta2-cis,cis-delta7,25-C44:3-[acp] + H2O
- ModelSEED: a cis,cis-delta7,25-3-hydroxyC44:2-[acp] = H2O + a trans-delta2-cis,cis-delta7,25-C44:3-[acp]

Names: 3-cis,cis-delta7,25-3-hydroxyC44:2-[acyl-carrier protein] dehydratase; RXN1G-425.c
EC numbers: 4.2.1.M1
Source identifiers: MetaCyc RXN1G-425, ModelSEED rxn26655
MetaNetX MNXR123571
